Organism: Saccharomyces cerevisiae S288C
Source: Saccharomyces Genome Database

Targets (43):
- AAC3 (YBR085W), ADP/ATP carrier protein AAC3: microarray RNA expression level
- PHO3 (YBR092C), acid phosphatase PHO3: microarray RNA expression level
- KAR4 (YCL055W), Kar4p: microarray RNA expression level
- KNH1 (YDL049C), Knh1p: microarray RNA expression level
- YDL241W, uncharacterized protein: microarray RNA expression level
- SED1 (YDR077W), Sed1p: chromatin immunoprecipitation-chip
- SOM1 (YEL059C-A), Som1p: microarray RNA expression level
- PRB1 (YEL060C), proteinase B: chromatin immunoprecipitation-chip
- SIT1 (YEL065W), siderophore transporter: microarray RNA expression level
- AGA2 (YGL032C), Aga2p: microarray RNA expression level
- HOP2 (YGL033W), Hop2p: microarray RNA expression level
- ZRT1 (YGL255W), high-affinity Zn(2+) transporter ZRT1: microarray RNA expression level
- YGR109W-A, gag protein: microarray RNA expression level
- BTN2 (YGR142W), Btn2p: chromatin immunoprecipitation-chip
- DFP4 (YHL044W), DUP240 family protein: microarray RNA expression level
- SPL2 (YHR136C), Spl2p: microarray RNA expression level
- ARO9 (YHR137W), aromatic-amino-acid:2-oxoglutarate transaminase: microarray RNA expression level
- TIR3 (YIL011W), Tir3p: microarray RNA expression level
- YIL082W: microarray RNA expression level
- RHO3 (YIL118W), Rho family GTPase RHO3: chromatin immunoprecipitation-chip
- RPI1 (YIL119C), Rpi1p: chromatin immunoprecipitation-chip
- ASG7 (YJL170C), Asg7p: microarray RNA expression level
- DAN1 (YJR150C), Dan1p: microarray RNA expression level
- CWP1 (YKL096W), Cwp1p: microarray RNA expression level
- CWP2 (YKL096W-A), Cwp2p: microarray RNA expression level
- YKL097C, uncharacterized protein: microarray RNA expression level
- UTH1 (YKR042W), SUN family protein UTH1: chromatin immunoprecipitation-chip
- CMS1 (YLR003C), Cms1p: microarray RNA expression level
- FRE1 (YLR214W), ferric/cupric-chelate reductase: microarray RNA expression level
- YHC1 (YLR298C), Yhc1p: microarray RNA expression level
- HUG1 (YML058W-A), Hug1p: microarray RNA expression level
- YKU80 (YMR106C), ATP-dependent DNA helicase YKU80: chromatin immunoprecipitation-chip
- NCE103 (YNL036W), carbonate dehydratase NCE103: chromatin immunoprecipitation-chip
- IDH1 (YNL037C), isocitrate dehydrogenase (NAD(+)) IDH1: chromatin immunoprecipitation-chip
- AGA1 (YNR044W), Aga1p: microarray RNA expression level
- YOL150C: microarray RNA expression level
- TIR2 (YOR010C), putative GPI-anchored mannoprotein: microarray RNA expression level
- HMS1 (YOR032C), Hms1p: microarray RNA expression level
- RRP36 (YOR287C), rRNA-processing protein RRP36: microarray RNA expression level
- FIT3 (YOR383C), Fit3p: microarray RNA expression level
- ISU1 (YPL135W), iron-binding protein ISU1: chromatin immunoprecipitation-chip
- GIP3 (YPL137C), protein phosphatase regulator GIP3: chromatin immunoprecipitation-chip
- GUP2 (YPL189W), putative O-acyltransferase: microarray RNA expression level

Regulator: MOT3
Regulator gene: YMR070W, Mot3p
